Cofactor and Prosthetic Group Biosynthesis in Escherichia coli SMS-3-5 (part 1 of 2)
Subsystem of iEcSMS35_1347, a genome-scale metabolic model of Escherichia coli SMS-3-5. It holds 228 reactions and 180 genes.

1. Acyl-carrier protein synthase (ACPS1), EC 2.7.8.7
   Apoprotein + Coenzyme A → Acyl carrier protein + H+ + Adenosine 3',5'-bisphosphate  (cytosol)
   Genes: acpT or acpS

2. 4-amino-4-deoxychorismate synthase (ADCS), EC 2.6.1.85
   Chorismate + L-Glutamine → 4-amino-4-deoxychorismate + L-Glutamate  (cytosol)
   Genes: pabA and pabB

3. 4-aminobenzoate synthase (ADCL), EC 4.1.3.38
   4-amino-4-deoxychorismate → 4-Aminobenzoate + H+ + Pyruvate  (cytosol)
   Genes: pabC

4. Dihydropteroate synthase (DHPS2), EC 2.5.1.15
   4-Aminobenzoate + 6-hydroxymethyl-dihydropterin pyrophosphate → Dihydropteroate + Diphosphate  (cytosol)
   Genes: folP

5. Dihydrofolate synthase (DHFS), EC 6.3.2.12, 6.3.2.17
   ATP + Dihydropteroate + L-Glutamate → ADP + 7,8-Dihydrofolate + H+ + Phosphate  (cytosol)
   Genes: folC

6. Dihydrofolate reductase (DHFR), EC 1.5.1.3
   7,8-Dihydrofolate + H+ + Nicotinamide adenine dinucleotide phosphate - reduced ⇌ Nicotinamide adenine dinucleotide phosphate + 5,6,7,8-Tetrahydrofolate  (cytosol)
   Genes: EcSMS35_1592 or folA

7. 1-deoxy-D-xylulose 5-phosphate synthase (DXPS), EC 2.2.1.7
   Glyceraldehyde 3-phosphate + H+ + Pyruvate → CO2 + 1-deoxy-D-xylulose 5-phosphate  (cytosol)
   Genes: dxs

8. 1-deoxy-D-xylulose reductoisomerase (DXPRIi), EC 1.1.1.267
   1-deoxy-D-xylulose 5-phosphate + H+ + Nicotinamide adenine dinucleotide phosphate - reduced → 2-C-methyl-D-erythritol 4-phosphate + Nicotinamide adenine dinucleotide phosphate  (cytosol)
   Genes: dxr

9. 2-C-methyl-D-erythritol 4-phosphate cytidylyltransferase (MEPCT), EC 2.7.7.60
   2-C-methyl-D-erythritol 4-phosphate + CTP + H+ → 4-(cytidine 5'-diphospho)-2-C-methyl-D-erythritol + Diphosphate  (cytosol)
   Genes: ispD

10. 4-(cytidine 5'-diphospho)-2-C-methyl-D-erythritol kinase (CDPMEK), EC 2.7.1.148
   4-(cytidine 5'-diphospho)-2-C-methyl-D-erythritol + ATP → 2-phospho-4-(cytidine 5'-diphospho)-2-C-methyl-D-erythritol + ADP + H+  (cytosol)
   Genes: ispE

11. 2-C-methyl-D-erythritol 2,4-cyclodiphosphate synthase (MECDPS), EC 4.6.1.12
   2-phospho-4-(cytidine 5'-diphospho)-2-C-methyl-D-erythritol → 2-C-methyl-D-erythritol 2,4-cyclodiphosphate + CMP  (cytosol)
   Genes: ispF

12. 2C-methyl-D-erythritol 2,4 cyclodiphosphate dehydratase (MECDPDH5)
   2-C-methyl-D-erythritol 2,4-cyclodiphosphate + 2 Flavodoxin reduced + H+ → 2 Flavodoxin semi oxidized + 1-hydroxy-2-methyl-2-(E)-butenyl 4-diphosphate + H2O  (cytosol)
   Genes: (fldB and ispG) or (fldA and ispG)

13. 1-hydroxy-2-methyl-2-(E)-butenyl 4-diphosphate reductase (dmpp) (DMPPS), EC 1.17.1.2
   1-hydroxy-2-methyl-2-(E)-butenyl 4-diphosphate + H+ + Nicotinamide adenine dinucleotide - reduced → Dimethylallyl diphosphate + H2O + Nicotinamide adenine dinucleotide  (cytosol)
   Genes: ispH

14. Dimethylallyltranstransferase (DMATT), EC 2.5.1.1
   Dimethylallyl diphosphate + Isopentenyl diphosphate → Geranyl diphosphate + Diphosphate  (cytosol)
   Genes: ispA

15. Geranyltranstransferase (GRTT), EC 2.5.1.10
   Geranyl diphosphate + Isopentenyl diphosphate → Farnesyl diphosphate + Diphosphate  (cytosol)
   Genes: ispA

16. Heme O synthase (HEMEOS), EC 2.5.1.-
   Farnesyl diphosphate + H2O + Protoheme → Heme O + Diphosphate  (cytosol)
   Genes: cyoE

17. Octaprenyl pyrophosphate synthase (OCTDPS), EC 2.5.1.90
   Farnesyl diphosphate + 5 Isopentenyl diphosphate → All-trans-Octaprenyl diphosphate + 5 Diphosphate  (cytosol)
   Genes: ispB

18. 1,4-dihydroxy-2-naphthoate octaprenyltransferase (DHNAOT4), EC 2.5.1.74
   1,4-Dihydroxy-2-naphthoate + H+ + All-trans-Octaprenyl diphosphate → 2-Demethylmenaquinol 8 + CO2 + Diphosphate  (cytosol)
   Genes: menA

19. S-adenosylmethione:2-demthylmenaquinole methyltransferase (menaquinone 8) (AMMQLT8), EC 2.1.1.163
   2-Demethylmenaquinol 8 + S-Adenosyl-L-methionine → S-Adenosyl-L-homocysteine + H+ + Menaquinol 8  (cytosol)
   Genes: ubiE

20. Hydroxybenzoate octaprenyltransferase (HBZOPT), EC 2.5.1.39
   4-Hydroxybenzoate + All-trans-Octaprenyl diphosphate → 3-Octaprenyl-4-hydroxybenzoate + Diphosphate  (cytosol)
   Genes: ubiA

21. Octaprenyl-hydroxybenzoate decarboxylase (OPHBDC), EC 4.1.1.98
   3-Octaprenyl-4-hydroxybenzoate + H+ → 2-Octaprenylphenol + CO2  (cytosol)
   Genes: ubiD and ubiX

22. 2-Octaprenylphenol hydroxylase (OPHHX)
   2-Octaprenylphenol + 0.5 O2 → 2-Octaprenyl-6-hydroxyphenol  (cytosol)
   Genes: ubiB

23. 2-octaprenyl-6-hydroxyphenol methylase (OHPHM), EC 2.1.1.222
   2-Octaprenyl-6-hydroxyphenol + S-Adenosyl-L-methionine → 2-Octaprenyl-6-methoxyphenol + S-Adenosyl-L-homocysteine + H+  (cytosol)
   Genes: ubiG

24. 2-octaprenyl-6-methoxyphenol hydroxylase (OMPHHX)
   2-Octaprenyl-6-methoxyphenol + 0.5 O2 → 2-Octaprenyl-6-methoxy-1,4-benzoquinol  (cytosol)
   Genes: ubiH

25. 2-Octaprenyl-6-methoxy-benzoquinol methylase (OMBZLM), EC 2.1.1.201
   2-Octaprenyl-6-methoxy-1,4-benzoquinol + S-Adenosyl-L-methionine → 2-Octaprenyl-3-methyl-6-methoxy- 1,4-benzoquinol + S-Adenosyl-L-homocysteine + H+  (cytosol)
   Genes: ubiE

26. 2-Octaprenyl-3-methyl-6-methoxy-1,4-benzoquinol hydroxylase (OMMBLHX)
   2-Octaprenyl-3-methyl-6-methoxy- 1,4-benzoquinol + 0.5 O2 → 2-Octaprenyl-3-methyl-5-hydroxy-6-methoxy-1,4-benzoquinol  (cytosol)
   Genes: ubiF

27. 3-Dimethylubiquinonol 3-methyltransferase (DMQMT), EC 2.1.1.64
   2-Octaprenyl-3-methyl-5-hydroxy-6-methoxy-1,4-benzoquinol + S-Adenosyl-L-methionine → S-Adenosyl-L-homocysteine + H+ + Ubiquinol-8  (cytosol)
   Genes: ubiG

28. 2-Octaprenyl-3-methyl-6-methoxy-1,4-benzoquinol hydroxylase (anaerobic) (OMMBLHX3)
   2-Octaprenyl-3-methyl-6-methoxy- 1,4-benzoquinol + 2 ATP + 3 H2O + Nicotinamide adenine dinucleotide → 2-Octaprenyl-3-methyl-5-hydroxy-6-methoxy-1,4-benzoquinol + 2 ADP + 3 H+ + Nicotinamide adenine dinucleotide - reduced + 2 Phosphate  (cytosol)

29. 2-octaprenyl-6-methoxyphenol hydroxylase (anaerobic) (OMPHHX3)
   2-Octaprenyl-6-methoxyphenol + 2 ATP + 3 H2O + Nicotinamide adenine dinucleotide → 2-Octaprenyl-6-methoxy-1,4-benzoquinol + 2 ADP + 3 H+ + Nicotinamide adenine dinucleotide - reduced + 2 Phosphate  (cytosol)

30. 2-Octaprenylphenol hydroxylase (anaerobic) (OPHHX3)
   2-Octaprenylphenol + 2 ATP + 3 H2O + Nicotinamide adenine dinucleotide → 2-Octaprenyl-6-hydroxyphenol + 2 ADP + 3 H+ + Nicotinamide adenine dinucleotide - reduced + 2 Phosphate  (cytosol)

31. Undecaprenyl diphosphate synthase (UDCPDPS), EC 2.5.1.31
   Farnesyl diphosphate + 8 Isopentenyl diphosphate → 8 Diphosphate + Undecaprenyl diphosphate  (cytosol)
   Genes: uppS

32. Isopentenyl-diphosphate D-isomerase (IPDDI), EC 5.3.3.2
   Isopentenyl diphosphate ⇌ Dimethylallyl diphosphate  (cytosol)
   Genes: idi

33. 1-hydroxy-2-methyl-2-(E)-butenyl 4-diphosphate reductase (ipdp) (IPDPS), EC 1.17.1.2
   1-hydroxy-2-methyl-2-(E)-butenyl 4-diphosphate + H+ + Nicotinamide adenine dinucleotide - reduced → H2O + Isopentenyl diphosphate + Nicotinamide adenine dinucleotide  (cytosol)
   Genes: ispH

34. 2C-methyl-D-erythritol 2,4 cyclodiphosphate dehydratase (MECDPDH2)
   2-C-methyl-D-erythritol 2,4-cyclodiphosphate + Nicotinamide adenine dinucleotide - reduced → 1-hydroxy-2-methyl-2-(E)-butenyl 4-diphosphate + H2O + Nicotinamide adenine dinucleotide  (cytosol)
   Genes: ispG

35. Pyridoxine 5'-phosphate synthase (PDX5PS)
   1-deoxy-D-xylulose 5-phosphate + Nicotinamide adenine dinucleotide + O-Phospho-4-hydroxy-L-threonine → CO2 + 2 H2O + H+ + Nicotinamide adenine dinucleotide - reduced + Pyridoxine 5'-phosphate + Phosphate  (cytosol)
   Genes: pdxA and pdxJ

36. Pyridoxine 5'-phosphate oxidase (anaerboic (PDX5PO2)
   Nicotinamide adenine dinucleotide + Pyridoxine 5'-phosphate → H+ + Nicotinamide adenine dinucleotide - reduced + Pyridoxal 5'-phosphate  (cytosol)

37. D-alanine transaminase (ALATA_D2)
   D-Alanine + Pyridoxal 5'-phosphate → Pyridoxamine 5'-phosphate + Pyruvate  (cytosol)
   Genes: glyA or ltaE

38. Hypothetical enyme (HYPOE), EC 3.1.3.74
   H2O + Pyridoxamine 5'-phosphate → Phosphate + Pyridoxamine  (cytosol)

39. Pyridoxamine kinase (PYDAMK), EC 2.7.1.35
   ATP + Pyridoxamine → ADP + H+ + Pyridoxamine 5'-phosphate  (cytosol)
   Genes: pdxK

40. Pyridoxamine 5'-phosphate oxidase (PYAM5PO), EC 1.4.3.5
   H2O + O2 + Pyridoxamine 5'-phosphate → Hydrogen peroxide + Ammonium + Pyridoxal 5'-phosphate  (cytosol)
   Genes: pdxH

41. Alanine transaminase (ALATA_L2)
   L-Alanine + Pyridoxal 5'-phosphate → Pyridoxamine 5'-phosphate + Pyruvate  (cytosol)
   Genes: ltaE or glyA

42. Pyridoxal 5-phosphate phosphatase (PYDXPP), EC 3.1.3.74
   H2O + Pyridoxal 5'-phosphate → Phosphate + Pyridoxal  (cytosol)
   Genes: cof or EcSMS35_4193 or ybhA

43. Pyridoxal kinase (PYDXK), EC 2.7.1.35
   ATP + Pyridoxal → ADP + H+ + Pyridoxal 5'-phosphate  (cytosol)
   Genes: pdxY or pdxK

44. Pyridoxine 5'-phosphate oxidase (PDX5POi), EC 1.4.3.5
   O2 + Pyridoxine 5'-phosphate → Hydrogen peroxide + Pyridoxal 5'-phosphate  (cytosol)
   Genes: pdxH

45. Pyridoxine 5-phosphate phosphatase (PDXPP), EC 3.1.3.74
   H2O + Pyridoxine 5'-phosphate → Phosphate + Pyridoxine  (cytosol)
   Genes: ybhA

46. Pyridoxine kinase (PYDXNK), EC 2.7.1.35
   ATP + Pyridoxine → ADP + H+ + Pyridoxine 5'-phosphate  (cytosol)
   Genes: pdxK

47. Thiazole phosphate synthesis (THZPSN3)
   ATP + Dehydroglycine + 1-deoxy-D-xylulose 5-phosphate + H+ + IscS with bound sulfur + Nicotinamide adenine dinucleotide phosphate - reduced → 4-Methyl-5-(2-phosphoethyl)-thiazole + AMP + CO2 + 2 H2O + IscS sulfur acceptor protein + Nicotinamide adenine dinucleotide phosphate + Diphosphate  (cytosol)
   Genes: iscS and thiF and thiH and thiI and thiS

48. Thiamine-phosphate diphosphorylase (TMPPP), EC 2.5.1.3
   2-Methyl-4-amino-5-hydroxymethylpyrimidine diphosphate + 4-Methyl-5-(2-phosphoethyl)-thiazole + H+ → Diphosphate + Thiamin monophosphate  (cytosol)
   Genes: thiE

49. Thiamine-phosphate kinase (TMPK), EC 2.7.4.16
   ATP + Thiamin monophosphate → ADP + Thiamine diphosphate  (cytosol)
   Genes: thiL

50. Thiamin pyrophosphatase (TDP), EC 3.6.1.-, 3.6.1.15
   H2O + Thiamine diphosphate → H+ + Phosphate + Thiamin monophosphate  (cytosol)
   Genes: EcSMS35_1991

51. ThDP adenylyl transferase (ThDPAT), EC 2.7.7
   ADP + H+ + Thiamine diphosphate → Adenosine thiamine triphosphate + Phosphate  (cytosol)

52. ISC Cysteine desulfuration (ICYSDS)
   L-Cysteine + IscS sulfur acceptor protein → L-Alanine + IscS with bound sulfur  (cytosol)
   Genes: iscS

53. 8-amino-7-oxononanoate synthase (AOXSr2), EC 2.3.1.47
   L-Alanine + Pimeloyl-[acyl-carrier protein] → 8-Amino-7-oxononanoate + Acyl carrier protein + CO2  (cytosol)
   Genes: bioF

54. Adenosylmethionine-8-amino-7-oxononanoate transaminase (AMAOTr), EC 2.6.1.62
   8-Amino-7-oxononanoate + S-Adenosyl-L-methionine ⇌ S-Adenosyl-4-methylthio-2-oxobutanoate + 7,8-Diaminononanoate  (cytosol)
   Genes: bioA

55. Dethiobiotin synthase (DBTS), EC 6.3.3.3
   ATP + CO2 + 7,8-Diaminononanoate → ADP + Dethiobiotin + 3 H+ + Phosphate  (cytosol)
   Genes: bioD1

56. Biotin synthase (BTS5)
   [2Fe-2S] iron-sulfur cluster + S-Adenosyl-L-methionine + Dethiobiotin → [2Fe-1S] desulfurated iron-sulfur cluster + Biotin + 5'-Deoxyadenosine + H+ + L-Methionine  (cytosol)
   Genes: bioB

57. ISC [2Fe-2S] regeneration (I2FE2SR)
   [2Fe-1S] desulfurated iron-sulfur cluster + IscS with bound sulfur + IscU scaffold protein → 4 H+ + IscS sulfur acceptor protein + IscU with bound [2Fe-2S] cluster  (cytosol)
   Genes: iscS and iscU

58. ISC [2Fe-2S] Synthesis II (I2FE2SS2)
   Flavin adenine dinucleotide reduced + 2 Fe2+ + 2 IscS with bound sulfur + IscU with bound [2Fe-2S] cluster → Flavin adenine dinucleotide oxidized + 6 H+ + 2 IscS sulfur acceptor protein + IscU with two bound [2Fe-2S] clusters  (cytosol)
   Genes: cyaY and iscS and iscU

59. ISC [4Fe-4S] Reduction (I4FE4SR)
   Flavin adenine dinucleotide reduced + 2 H+ + IscU with two bound [2Fe-2S] clusters → Flavin adenine dinucleotide oxidized + IscU with bound [4Fe-4S] cluster  (cytosol)
   Genes: iscU

60. ISC [4Fe-4S] Transfer (I4FE4ST)
   4 H+ + IscU with bound [4Fe-4S] cluster → [4Fe-4S] iron-sulfur cluster + IscU scaffold protein  (cytosol)
   Genes: iscA and iscU

61. Iron-sulfur cluster damage (peroxide, spontaneous) (FESD1s)
   2 [4Fe-4S] iron-sulfur cluster + Hydrogen peroxide + 2 H+ → 2 [3Fe-4S] damaged iron-sulfur cluster + 2 Iron (Fe3+) + 2 H2O  (cytosol)
   Genes: none (spontaneous)

62. Iron-sulfur cluster repair (FESR)
   [3Fe-4S] damaged iron-sulfur cluster + Fe2+ → [4Fe-4S] iron-sulfur cluster  (cytosol)
   Genes: EcSMS35_4688

63. Iron-sulfur cluster damage (nitrous oxide, spontaneous) (FESD2s)
   2 [4Fe-4S] iron-sulfur cluster + 2 H+ + 2 Nitric oxide → 2 [3Fe-4S] damaged iron-sulfur cluster + 2 Iron (Fe3+) + H2O + Nitrous oxide  (cytosol)
   Genes: none (spontaneous)

64. Fe(III) reduction (FE3Ri)
   Flavin adenine dinucleotide reduced + 2 Iron (Fe3+) → Flavin adenine dinucleotide oxidized + 2 Fe2+ + 2 H+  (cytosol)
   Genes: fre

65. Ferrochelatase (FCLT), EC 4.99.1.1
   Fe2+ + Protoporphyrin → 2 H+ + Protoheme  (cytosol)
   Genes: hemH

66. ISC [2Fe-2S] Synthesis (I2FE2SS)
   Flavin adenine dinucleotide reduced + 2 Fe2+ + 2 IscS with bound sulfur + IscU scaffold protein → Flavin adenine dinucleotide oxidized + 6 H+ + 2 IscS sulfur acceptor protein + IscU with bound [2Fe-2S] cluster  (cytosol)
   Genes: cyaY and iscS and iscU

67. ISC [2Fe-2S] Transfer (I2FE2ST)
   4 H+ + IscU with bound [2Fe-2S] cluster → [2Fe-2S] iron-sulfur cluster + IscU scaffold protein  (cytosol)
   Genes: iscA and iscU

68. SUF [2Fe-2S] Synthesis (S2FE2SS)
   ATP + Flavin adenine dinucleotide reduced + 2 Fe2+ + H2O + SufBCD scaffold complex + 2 SufSE with bound sulfur → ADP + Flavin adenine dinucleotide oxidized + 7 H+ + Phosphate + SufBCD with bound [2Fe-2S] cluster + 2 SufSE sulfur acceptor complex  (cytosol)
   Genes: cyaY and sufB and sufC and sufD and sufE and sufS

69. SUF [2Fe-2S] Synthesis II (S2FE2SS2)
   ATP + Flavin adenine dinucleotide reduced + 2 Fe2+ + H2O + SufBCD with bound [2Fe-2S] cluster + 2 SufSE with bound sulfur → ADP + Flavin adenine dinucleotide oxidized + 7 H+ + Phosphate + SufBCD with two bound [2Fe-2S] clusters + 2 SufSE sulfur acceptor complex  (cytosol)
   Genes: cyaY and sufB and sufC and sufD and sufE and sufS

70. SUF [4Fe-4S] Reduction (S4FE4SR)
   Flavin adenine dinucleotide reduced + 2 H+ + SufBCD with two bound [2Fe-2S] clusters → Flavin adenine dinucleotide oxidized + SufBCD with bound [4Fe-4S] cluster  (cytosol)
   Genes: sufB and sufC and sufD

71. SUF [4Fe-4S] Transfer (S4FE4ST)
   4 H+ + SufBCD with bound [4Fe-4S] cluster → [4Fe-4S] iron-sulfur cluster + SufBCD scaffold complex  (cytosol)
   Genes: sufA and sufB and sufC and sufD

72. Lipoate synthase (LIPOS)
   [4Fe-4S] iron-sulfur cluster + 2 S-Adenosyl-L-methionine + H+ + Nicotinamide adenine dinucleotide + Octanoate (protein bound) → [2Fe-2S] iron-sulfur cluster + 2 5'-Deoxyadenosine + 2 Fe2+ + Lipoate (protein bound) + 2 L-Methionine + Nicotinamide adenine dinucleotide - reduced  (cytosol)
   Genes: lipA

73. 5'-deoxyadenosine nuclosidase (5DOAN)
   5'-Deoxyadenosine + H2O → 5'-deoxyribose + Adenine  (cytosol)
   Genes: mtnN

74. Sirohydrochlorin ferrochelatase (SHCHF), EC 4.99.1.4
   Fe2+ + Sirohydrochlorin → 3 H+ + Siroheme  (cytosol)
   Genes: cysG

75. SUF [2Fe-2S] regeneration (S2FE2SR)
   [2Fe-1S] desulfurated iron-sulfur cluster + ATP + H2O + SufBCD scaffold complex + SufSE with bound sulfur → ADP + 5 H+ + Phosphate + SufBCD with bound [2Fe-2S] cluster + SufSE sulfur acceptor complex  (cytosol)
   Genes: sufB and sufC and sufD and sufE and sufS

76. SUF [2Fe-2S] Transfer (S2FE2ST)
   4 H+ + SufBCD with bound [2Fe-2S] cluster → [2Fe-2S] iron-sulfur cluster + SufBCD scaffold complex  (cytosol)
   Genes: sufA and sufB and sufC and sufD

77. SUF Cysteine desulfuration (SCYSDS)
   L-Cysteine + SufSE sulfur acceptor complex → L-Alanine + SufSE with bound sulfur  (cytosol)
   Genes: sufE and sufS

78. MoaD sulfuration (nadh, assumed) (MOADSUx)
   IscS with bound sulfur + MoaD Protein with bound AMP + Nicotinamide adenine dinucleotide - reduced → AMP + IscS sulfur acceptor protein + MoaD Protein with thiocarboxylate + Nicotinamide adenine dinucleotide  (cytosol)
   Genes: iscS and moaD

79. Molybdopterin synthase (MPTS)
   Cyclic pyranopterin monophosphate + Copper + 2 MoaD Protein with thiocarboxylate → 5 H+ + 2 MoaD Protein with carboxylate + Molybdopterin  (cytosol)
   Genes: moaD and moaE

80. Molybdopterin synthase sulfurylase (MPTSS)
   ATP + H+ + MoaD Protein with carboxylate → MoaD Protein with bound AMP + Diphosphate  (cytosol)
   Genes: moeB

81. Molybdopterin adenylyltransferase (MPTAT), EC 2.7.7.75
   ATP + H+ + Molybdopterin → Adenylated molybdopterin + Diphosphate  (cytosol)
   Genes: mog

82. Bis-molybdenum cofactor synthase (BMOCOS)
   Molybdenum cofactor + Adenylated molybdopterin → AMP + Bis-molybdenum cofactor + Copper  (cytosol)
   Genes: moeA

83. Bis-molybdopterin guanine dinucleotide synthase (single GDP) (BMOGDS1)
   Bis-molybdenum cofactor + GTP + H+ → Bis-molybdopterin mono-guanine dinucleotide + Diphosphate  (cytosol)
   Genes: mobA or (mobA and mobB)

84. Bis-molybdopterin guanine dinucleotide synthase (BMOGDS2)
   Bis-molybdopterin mono-guanine dinucleotide + GTP + H+ → Bis-molybdopterin guanine dinucleotide + Diphosphate  (cytosol)
   Genes: mobA or (mobA and mobB)

85. Tungsten bispterin cofactor synthase (BWCOS)
   Adenylated molybdopterin + Tungsten binding cofactor → AMP + Tungsten bispterin cofactor + Copper  (cytosol)
   Genes: moeA

86. Tungsten bispterin guanine dinucleotide synthase (single GDP) (BWCOGDS1)
   Tungsten bispterin cofactor + GTP + H+ → Tungsten bispterin cofactor mono-guanine dinucleotide + Diphosphate  (cytosol)
   Genes: mobA or (mobA and mobB)

87. Tungsten bispterin guanine dinucleotide synthase (BWCOGDS2)
   Tungsten bispterin cofactor mono-guanine dinucleotide + GTP + H+ → Tungsten bispterin cofactor guanine dinucleotide + Diphosphate  (cytosol)
   Genes: mobA or (mobA and mobB)

88. Molybdenum cofactor synthase (MOCOS)
   2 H+ + Molybdate + Adenylated molybdopterin → AMP + Copper + H2O + Molybdenum cofactor  (cytosol)
   Genes: moeA

89. Molybdopterin cytidine dinucleotide synthase (MOCDS)
   CTP + H+ + Molybdenum cofactor → Molybdopterin cytosine dinucleotide + Diphosphate  (cytosol)
   Genes: EcSMS35_3010

90. Molybdopterin guanine dinucleotide synthase (MOGDS)
   GTP + H+ + Molybdenum cofactor → Molybdopterin guanine dinucleotide + Diphosphate  (cytosol)
   Genes: mobA or (mobA and mobB)

91. Tungsten pterin cofactor synthase (WCOS)
   2 H+ + Adenylated molybdopterin + Tungstate → AMP + Copper + H2O + Tungsten binding cofactor  (cytosol)
   Genes: moeA

92. Thiazole phosphate synthesis (THZPSN)
   ATP + L-Cysteine + 1-deoxy-D-xylulose 5-phosphate + L-Tyrosine → 4-Hydroxy-benzyl alcohol + 4-Methyl-5-(2-phosphoethyl)-thiazole + L-Alanine + AMP + CO2 + H2O + H+ + Diphosphate  (cytosol)
   Genes: iscS and thiF and (thiH and thiG) and thiI and thiS

93. Gamma-glutamylcysteine synthetase (GLUCYS), EC 6.3.2.2
   ATP + L-Cysteine + L-Glutamate → ADP + Gamma-L-Glutamyl-L-cysteine + H+ + Phosphate  (cytosol)
   Genes: gshA

94. Glutathione synthetase (GTHS), EC 6.3.2.3
   ATP + Gamma-L-Glutamyl-L-cysteine + Glycine → ADP + Reduced glutathione + H+ + Phosphate  (cytosol)
   Genes: gshB

95. Formaldehyde glutathione ligase (spontaneous) (FALGTHLs), EC 4.4.1.22
   Formaldehyde + Reduced glutathione ⇌ Hydroxymethylglutathione  (cytosol)
   Genes: none (spontaneous)

96. Formaldehyde dehydrogenase (FALDH2), EC 1.1.1.284
   Hydroxymethylglutathione + Nicotinamide adenine dinucleotide ⇌ S-Formylglutathione + H+ + Nicotinamide adenine dinucleotide - reduced  (cytosol)
   Genes: adhC

97. S-Formylglutathione hydralase (SFGTHi), EC 3.1.2.12
   S-Formylglutathione + H2O → Formate + Reduced glutathione + H+  (cytosol)
   Genes: fghA1 or fghA2

98. Glutathione oxidoreductase (GTHOr), EC 1.8.1.7
   Oxidized glutathione + H+ + Nicotinamide adenine dinucleotide phosphate - reduced ⇌ 2 Reduced glutathione + Nicotinamide adenine dinucleotide phosphate  (cytosol)
   Genes: gor

99. Glutamyl-tRNA synthetase (GLUTRS), EC 6.1.1.17, 6.1.1.24
   ATP + L-Glutamate + TRNA (Glu) → AMP + L-Glutamyl-tRNA(Glu) + Diphosphate  (cytosol)
   Genes: gltX

100. Glutamyl-tRNA reductase (GLUTRR), EC 1.2.1.70
   L-Glutamyl-tRNA(Glu) + H+ + Nicotinamide adenine dinucleotide phosphate - reduced → L-Glutamate 1-semialdehyde + Nicotinamide adenine dinucleotide phosphate + TRNA (Glu)  (cytosol)
   Genes: hemA

101. Glutamate-1-semialdehyde aminotransferase (G1SAT), EC 5.4.3.8
   L-Glutamate 1-semialdehyde ⇌ 5-Amino-4-oxopentanoate  (cytosol)
   Genes: hemL

102. Porphobilinogen synthase (PPBNGS), EC 4.2.1.24
   2 5-Amino-4-oxopentanoate → 2 H2O + H+ + Porphobilinogen  (cytosol)
   Genes: hemB

103. Hydroxymethylbilane synthase (HMBS), EC 2.5.1.61, 4.3.1.8
   H2O + 4 Porphobilinogen → Hydroxymethylbilane + 4 Ammonium  (cytosol)
   Genes: hemC

104. Uroporphyrinogen-III synthase (UPP3S), EC 4.2.1.75
   Hydroxymethylbilane → H2O + Uroporphyrinogen III  (cytosol)
   Genes: hemD

105. Uroporphyrinogen methyltransferase (UPP3MT), EC 2.1.1.107
   2 S-Adenosyl-L-methionine + Uroporphyrinogen III → 2 S-Adenosyl-L-homocysteine + Dihydrosirohydrochlorin + H+  (cytosol)
   Genes: EcSMS35_4168 or cysG

106. Sirohydrochlorin dehydrogenase (NAD) (SHCHD2), EC 1.3.1.76
   Dihydrosirohydrochlorin + Nicotinamide adenine dinucleotide → H+ + Nicotinamide adenine dinucleotide - reduced + Sirohydrochlorin  (cytosol)
   Genes: cysG

107. Sirohydrochlorin cobaltochelatase (DSCLCOCH), EC 4.99.1.3
   Co2+ + Dihydrosirohydrochlorin → Cobalt-precorrin-2 + 2 H+  (cytosol)
   Genes: cysG

108. Uroporphyrinogen decarboxylase (uroporphyrinogen III) (UPPDC1), EC 4.1.1.37
   4 H+ + Uroporphyrinogen III → 4 CO2 + Coproporphyrinogen III  (cytosol)
   Genes: hemE

109. Coproporphyrinogen oxidase (O2 required) (CPPPGO), EC 1.3.3.3
   Coproporphyrinogen III + 2 H+ + O2 → 2 CO2 + 2 H2O + Protoporphyrinogen IX  (cytosol)
   Genes: hemF

110. Protoporphyrinogen oxidase (aerobic) (PPPGO), EC 1.3.3.4
   1.5 O2 + Protoporphyrinogen IX → 3 H2O + Protoporphyrin  (cytosol)
   Genes: hemG